Reaction: ATP + NH3 + Undecaprenyl-diphospho-N-acetylmuramoyl-(N-acetylglucosamine)-L-alanyl-gamma-D-glutamyl-L-lysyl-D-alanyl-D-alanine <-> ADP + Phosphate + Undecaprenyl-diphospho-N-acetylmuramoyl-(N-acetylglucosamine)-L-alanyl-D-isoglutaminyl-L-lysyl-D-alanyl-D-alanine (SABIO-RK)